Organism: Shewanella amazonensis (strain ATCC BAA-1098 / SB2B)

Sub-pathway: dUMP from dCTP (dUTP route)
Step 1 of 2: dCTP deaminase, gene dcd (Sama_2046), UniProt A1S795, EC 3.5.4.13
  dCTP + H2O + H(+) = dUTP + NH4(+) [RHEA:22680]
  Function: Catalyzes the deamination of dCTP to dUTP.
  Evidence for the pathway: by sequence model
Step 2 of 2: Deoxyuridine 5'-triphosphate nucleotidohydrolase, gene dut (Sama_0325), UniProt A1S2D0, EC 3.6.1.23
  dUTP + H2O = dUMP + diphosphate + H(+) [RHEA:10248]
  Cofactors: Mg(2+)
  Evidence for the pathway: by sequence model

Pathway: dUMP biosynthesis (pyrimidine metabolism) in Shewanella amazonensis (strain ATCC BAA-1098 / SB2B).
